Left side:
- 3beta-hydroxy-4beta-methyl-5alpha-cholest-7-ene-4alpha-carbaldehyde [3β-hydroxy-4β-methyl-5α-cholest-7-ene-4α-carbaldehyde]: CHEBI:16286; formula C29H48O2, charge 0; SMILES CC(C)CCC[C@@H](C)[C@H]1CC[C@H]2C3=CC[C@H]4[C@](C)(C=O)[C@@H](O)CC[C@]4(C)[C@H]3CC[C@]12C
- O2 [dioxygen]: CHEBI:15379; formula O2, charge 0; SMILES O=O
- H(+) [hydron]: CHEBI:15378; formula H, charge 1; SMILES [H+]
- 2 x Fe(II)-[cytochrome b5]: GENERIC:10438; reactive part Fe(2+) (CHEBI:29033)
Right side:
- 2 x Fe(III)-[cytochrome b561]: GENERIC:10441; reactive part Fe(3+) (CHEBI:29034)
- 4alpha-carboxy-4beta-methyl-5alpha-cholest-7-ene-3beta-ol [3β-hydroxy-4β-methyl-5α-cholest-7-ene-4α-carboxylate]: CHEBI:58387; formula C29H47O3, charge -1; SMILES CC(C)CCC[C@@H](C)[C@H]1CC[C@H]2C3=CC[C@@H]4[C@](C)(CC[C@H](O)[C@@]4(C)C(=O)[O-])[C@H]3CC[C@]12C
- H2O [water]: CHEBI:15377; formula H2O, charge 0; SMILES O
Reaction SMILES (left to right): [H][C@@]12C/C=C3\[C@]([H])(CC[C@@]4(C)[C@@]3([H])CC[C@]4([H])[C@H](C)CCCC(C)C)[C@@]1(C)CC[C@H](O)[C@@]2(C)C=O.[Fe+2].[Fe+2].O=O.[H+]>>[Fe+3].[Fe+3].[H][C@@]12CC=C3[C@]([H])(CC[C@@]4(C)[C@@]3([H])CC[C@]4([H])[C@H](C)CCCC(C)C)[C@@]1(C)CC[C@H](O)[C@@]2(C)C(=O)[O-].[H]O[H]
Status: approved, chemically balanced.

Literature: PMID:4383278, PMID:7430141, PMID:4234469, PMID:8505296, PMID:9240456, PMID:3949790, PMID:7228857

These participants make up RHEA:55232: 3beta-hydroxy-4beta-methyl-5alpha-cholest-7-ene-4alpha-carbaldehyde + 2 Fe(II)-[cytochrome b5] + O2 + H(+) = 2 Fe(III)-[cytochrome b561] + 4alpha-carboxy-4beta-methyl-5alpha-cholest-7-ene-3beta-ol + H2O
Cross-references: MetaCyc RXN-6269; KEGG R05734
Comment: RHEA:55232 part of RHEA:55220
